MNXR171740: EGF-domain serine xylosyltransferase

Reaction: L-seryl-[EGF-like domain protein] (MNXM1091198) + UDP-alpha-D-xylose (MNXM1363954) = 3-O-(beta-D-xylosyl)-L-seryl-[EGF-like domain protein] (MNXM1091199) + UDP (MNXM1102128)
Not balanced or not checked.
EC numbers: 2.4.2.63 (EGF-domain serine xylosyltransferase)

The same reaction in each source database:
- Rhea 62016: L-seryl-[EGF-like domain protein] + UDP-alpha-D-xylose = 3-O-(beta-D-xylosyl)-L-seryl-[EGF-like domain protein] + UDP + H(+)
